A KEGG ortholog group

## Pathways
Plant-pathogen interaction (map04626)

The ortholog described above: BHLH transcription factor Upa20
KEGG ortholog K18878
Symbol: UPA20

## References
Kay S et al. A bacterial effector acts as a plant transcription factor and induces a cell size regulator. Science 318:648-51 (2007) doi:10.1126/science.1144956
